K-48 compound
Homo sapiens, Comparative Toxicogenomics Database, MeSH C520230

Interactions in context:
- K-48 compound inhibits the reaction [methylparaoxon results in decreased activity of ACHE protein] (PMID 17265452)
